# host glycan degradation locus of uncultured bacterium (PUL0106)

Experimentally studied polysaccharide utilization locus (dbCAN-PUL).
Substrate: host glycan
Direction: degradation
Organism: uncultured bacterium
Genome: LR131285.1, 35-33387
Loci: VDS02684.1-VDS02705.1
Evidence: fosmid library screen, lectin binding assay
PMID: 31275257
CAZyme families: GH2,GH20|CBM32
Paper: Investigating Host Microbiota Relationships Through Functional Metagenomics. 31275257, Front Microbiol. 2019 Jun 7;10:1286. doi: 10.3389/fmicb.2019.01286. eCollection 2019.

The human Intestinal mucus is formed by glycoproteins, the O- and N-linked glycans which constitute a crucial source of carbon for commensal gut bacteria, especially when deprived of dietary glycans of plant origin. In recent years, a dozen carbohydrate-active enzymes from cultivated mucin degraders have been characterized. But yet, considering the fact that uncultured species predominate in the human gut microbiota, these biochemical data are far from exhaustive. In this study, we used functional metagenomics to identify new metabolic pathways in uncultured bacteria involved in harvesting mucin glycans. First, we performed a high-throughput screening of a fosmid metagenomic library constructed from the ileum mucosa microbiota using chromogenic substrates. The screening resulted in the isolation of 124 clones producing activities crucial in the degradation of human O- and N-glycans, namely sialidases, beta-D-N-acetyl-glucosaminidase, beta-D-N-acetyl-galactosaminidase, and/or beta-D-mannosidase. Thirteen of these clones were selected based on their diversified functional profiles and were further analyzed on a secondary screening. This step consisted of lectin binding assays to demonstrate the ability of the clones to degrade human intestinal mucus. In total, the structural modification of several mucin motifs, sialylated mucin ones in particular, was evidenced for nine clones. Sequencing their metagenomic loci highlighted complex catabolic pathways involving the complementary functions of glycan sensing, transport, hydrolysis, deacetylation, and deamination, which were sometimes associated with amino acid metabolism machinery. These loci are assigned to several Bacteroides and Feacalibacterium species highly prevalent and abundant in the gut microbiome and explain the metabolic flexibility of gut bacteria feeding both on dietary and human glycans.

Genes in order:

VDS02684.1, 36-836 (+): tRNA uridine 5-carboxymethylaminomethyl modification enzyme GidA
VDS02685.1, 894-1418 (+): signal transduction protein, Pribosyltran
VDS02686.1, 1524-3356 (+): Excinuclease ABC subunit C
VDS02687.1, 3425-3841 (+): D-tyrosyl-tRNA(Tyr) deacylase (EC 3.6.1.n1)
VDS02688.1, 3844-4164 (+): FIG00649439: hypothetical protein
VDS02689.1, 4170-5111 (+): Deoxyribose-phosphate aldolase
VDS02690.1, 5175-6149 (-): Octaprenyl diphosphate synthase / Dimethylallyltransferase / (2E,6E)-farnesyl diphosphate synthase / Geranylgeranyl pyrophosphate synthetase
VDS02691.1, 6244-9012 (+): DNA polymerase I
VDS02692.1, 9247-9552 (+): FIG00405367: hypothetical protein
VDS02693.1, 9792-10859 (+): GTP-binding and nucleic acid-binding protein YchF
VDS02694.1, 10926-11837 (+): 2-dehydropantoate 2-reductase
VDS02695.1, 11834-12484 (+): Chloramphenicol acetyltransferase
VDS02696.1, 12705-13673 (+): transcription factor, Trans_reg_C
VDS02697.1, 13670-15160 (-): putative outer membrane protein, probably involved in nutrient binding
VDS02698.1, 15175-18252 (-): transporter, TC 1.B.14.6.1
VDS02699.1, 18431-19063 (-): Nucleoside 5-triphosphatase RdgB (dHAPTP, dITP, XTP-specific)
VDS02700.1, 19162-21471 (-): CAZyme, GH20 + CBM32
VDS02701.1, 21532-23991 (-): CAZyme, GH2
VDS02702.1, 24223-25119 (-): transporter, TC 2.A.115.1.2
VDS02703.1, 25189-28023 (-): Leucyl-tRNA synthetase
VDS02704.1, 28245-30602 (+): CAZyme, GH2
VDS02705.1, 30676-33387 (-): CAZyme, GH2